IRE1alpha activates chaperones

Organism: Homo sapiens
Source: Reactome R-HSA-381070; GO: IRE1-mediated unfolded protein response (GO:0036498)

IRE1-alpha is a single-pass transmembrane protein that resides in the endoplasmic reticulum (ER) membrane. The C-terminus of IRE1-alpha is located in the cytosol; the N-terminus is located in the ER lumen. In unstressed cells IRE1-alpha exists in an inactive heterodimeric complex with BiP such that BiP in the ER lumen binds the N-terminal region of IRE1-alpha. Upon accumulation of unfolded proteins in the ER, BiP binds the unfolded protein and the IRE1-alpha:BiP complex dissociates. The dissociated IRE1-alpha then forms homodimers. Initially the luminal N-terminal regions pair. This is followed by trans-autophosphorylation of IRE1-alpha at Ser724 in the cytosolic C-terminal region. The phosphorylation causes a conformational change that allows the dimer to bind ADP, causing a further conformational change to yield back-to-back pairing of the cytosolic C-terminal regions of IRE1-alpha. The fully paired IRE1-alpha homodimer has endoribonuclease activity and cleaves the mRNA encoding Xbp-1. A 26 residue polyribonucleotide is released and the 5' and 3' fragments of the original Xbp-1 mRNA are rejoined. The spliced Xbp-1 message encodes Xbp-1 (S), a potent activator of transcription. Xbp-1 (S) together with the ubiquitous transcription factor NF-Y bind the ER Stress Responsive Element (ERSE) in a number of genes encoding chaperones. Recent data suggest that the IRE1-alpha homodimer can also cleave specific subsets of mRNAs, including the insulin (INS) mRNA in pancreatic beta cells.
Evidence (PubMed): 18436705, 18038217, 18048764

Part of: Unfolded Protein Response (UPR)
Child pathways:
- XBP1(S) activates chaperone genes

Steps in order:

Reaction 1: IRE1:BiP dissociates in response to unfolded protein
IRE1:BiP [endoplasmic reticulum membrane] + unfolded protein [endoplasmic reticulum lumen] -> ERN1 [endoplasmic reticulum membrane] + BiP:Unfolded Protein [endoplasmic reticulum lumen]
IRE1-alpha is a single-pass transmembrane protein with a luminal N-terminus and a cytoplasmic C-terminus. IRE1-alpha is maintained in an inactive state in the Endoplasmic Reticulum (ER) membrane by interaction between the luminal domain of IRE1-alpha and the ATPase domain of BiP within the ER.
BiP is a general chaperone that also binds unfolded proteins within the ER. Thus BiP dissociates from IRE1-alpha when chaperone activity is overwhelmed by unfolded proteins in the ER.
Where:
  IRE1:BiP = complex of ERN1, HSPA5
  BiP:Unfolded Protein = complex of HSPA5, unfolded protein
Evidence (PubMed): 11897784, 16973740, 19538957
Leads to: step 2

Reaction 2: IRE1 binds IRE1 forming dimer
2 ERN1 -> IRE1 dimer
Takes place in: endoplasmic reticulum membrane
The dissociation of the IRE1-alpha:BiP heterodimer liberates IRE1-alpha, which forms homodimers. Dimer formation is initiated by interaction between the N-terminal, luminal domains.
Where:
  IRE1 dimer = complex of 2 ERN1
Evidence (PubMed): 16365312, 11069889, 10835430, 11897784, 16973740, 18191223
Leads to: step 3

Reaction 3: IRE1 dimer autophosphorylates
IRE1 dimer [endoplasmic reticulum membrane] + 2 ATP [cytosol] -> 2 ADP [cytosol] + p-S724-IRE1 dimer [endoplasmic reticulum membrane]
Catalysed by: IRE1 dimer [endoplasmic reticulum membrane], protein serine/threonine kinase activity (EC 2.7.11.-)
Dimerization of the N-terminal luminal regions of IRE1-alpha brings the cytosolic C-terminal regions in proximity. The C-terminal region possesses kinase activity and the homodimer trans-autophosphorylates. From homology with Saccharomyces IRE1-alpha the phosphorylation of human IRE1-alpha is believed to be at Ser724.
Where:
  p-S724-IRE1 dimer = complex of 2 p-S724-ERN1
  p-S724-ERN1: with O-phospho-L-serine at 724
Evidence (PubMed): 11069889, 9637683, 16973740
Leads to: step 4

Reaction 4: Phosphorylated IRE1 dimer binds ADP
2 ADP [cytosol] + p-S724-IRE1 dimer [endoplasmic reticulum membrane] -> p-S724-IRE1 dimer:ADP [endoplasmic reticulum membrane]
Phosphorylation of the C-terminal region causes a loop in the C-terminus to change position, enabling access to an ADP-binding pocket. Phosphorylated IRE1-alpha dimers bind ADP in preference to ATP.
Where:
  p-S724-IRE1 dimer:ADP = complex of 2 ADP(3-), p-S724-IRE1 dimer
Leads to: step 5

Reaction 5: IRE1alpha hydrolyzes Xbp1 mRNA and Xbp1 mRNA is spliced
Xbp1 mRNA (unspliced) -> Xbp1 mRNA (spliced)
Takes place in: cytosol
Catalysed by: p-S724-IRE1 dimer:ADP [endoplasmic reticulum membrane], RNA endonuclease activity
Phosphorylated IRE1-alpha homodimers with bound ADP have endoribonuclease activity in their C-terminal (cytosolic) regions. The IRE1-alpha homodimers cleave an internal 26 nucleotide segment out of the Xbp-1 mRNA. In yeast the resulting RNAs are ligated by a tRNA ligase but the corresponding human ligase has not been identified. The cleavage and ligation leads to a frameshift in the Xbp-1 mRNA which results in a longer ORF that encodes Xbp-1 (S), the active form of the Xbp-1 transcription factor
Evidence (PubMed): 19622636, 17026957, 11779464, 18242182
Leads to: step 6

Reaction 6: XBP(S) mRNA is translated and XBP1(S) translocates to the nucleus
Xbp1 mRNA (spliced) [cytosol] -> XBP1-2 [nucleoplasm]
Phosphorylated IRE1-alpha homodimers with bound ADP have endoribonuclease activity in their C-terminal (cytosolic) regions. In particular, the homodimers cleave an internal 26 nucleotide segment out of the Xbp-1 mRNA. In yeast the resulting RNAs are ligated by a tRNA ligase but the corresponding human enzyme has not been identified. The cleavage and ligation leads to a frameshift which results in a longer ORF that encodes Xbp-1 (S), the active form of the Xbp-1 transcription factor.
The ribonuclease activity of IRE1-alpha also degrades subsets of mRNAs in the vicinity of the ER membrane, thereby reducing the amount of protein entering the ER.
Xbp-1 mRNA that has been cleaved by IRE1-alpha encodes a 40 kd protein designated Xbp-1 (S). Xbp-1 (S) is a potent bZIP transcription factor that transits from the cytosol to the nucleus and binds the sequence CCACG in the ER Stress Responsive Element (ERSE).
Evidence (PubMed): 16461360, 8657566, 11779464
Leads on, in another pathway, to: Expression of EXTL1 (in XBP1(S) activates chaperone genes); Expression of KLHDC3 (in XBP1(S) activates chaperone genes); Expression of SULT1A3 (in XBP1(S) activates chaperone genes); Expression of ACADVL (in XBP1(S) activates chaperone genes); Expression of PDIA5 (in XBP1(S) activates chaperone genes); Expression of Sec12 (in XBP1(S) activates chaperone genes); Expression of GSK3A (in XBP1(S) activates chaperone genes); Expression of YIF1A (in XBP1(S) activates chaperone genes); Expression of SSR1 (Trap alpha) (in XBP1(S) activates chaperone genes); Expression of SRPR (SRP Receptor subunit alpha) (in XBP1(S) activates chaperone genes); Expression of TATDN2 (in XBP1(S) activates chaperone genes); Expression of WFS1 (in XBP1(S) activates chaperone genes); Expression of SRPRB (SRP Receptor subunit beta) (in XBP1(S) activates chaperone genes); Expression of DNAJB9 (in XBP1(S) activates chaperone genes); Expression of Sec31A (in XBP1(S) activates chaperone genes); Expression of ATP6VOD1 (in XBP1(S) activates chaperone genes); Expression of CXXC1 (in XBP1(S) activates chaperone genes); Expression of DDX11 (in XBP1(S) activates chaperone genes); Expression of ADD1 (Adducin alpha) (in XBP1(S) activates chaperone genes); Expression of Talin-1 (in XBP1(S) activates chaperone genes); Expression of CTDSP2 (in XBP1(S) activates chaperone genes); Expression of ZBTB17 (in XBP1(S) activates chaperone genes); Expression of PDIA6 (Protein disulfide-isomerase A6) (in XBP1(S) activates chaperone genes); Expression of HYOU1 (in XBP1(S) activates chaperone genes); Expression of ARFGAP1 (GAP) (in XBP1(S) activates chaperone genes); Expression of LMNA (in XBP1(S) activates chaperone genes); Expression of TSPYL2 (in XBP1(S) activates chaperone genes); Expression of KDELR3 (in XBP1(S) activates chaperone genes); Expression of GFPT1 (in XBP1(S) activates chaperone genes); Expression of WIPI1 (in XBP1(S) activates chaperone genes); Expression of DNAJC3 (p58IPK) (in XBP1(S) activates chaperone genes); Expression of Cullin-7 (in XBP1(S) activates chaperone genes); Expression of EDEM (in XBP1(S) activates chaperone genes); Expression of FKBP14 (in XBP1(S) activates chaperone genes); Expression of GOSR2 (in XBP1(S) activates chaperone genes); Expression of HDGF (in XBP1(S) activates chaperone genes); Expression of DCTN1 (in XBP1(S) activates chaperone genes); Expression of SHC1 (in XBP1(S) activates chaperone genes); Expression of EXTL3 (in XBP1(S) activates chaperone genes); Expression of DNAJB11 (in XBP1(S) activates chaperone genes); Expression of TPP1 (in XBP1(S) activates chaperone genes); Expression of PLA2G4B (in XBP1(S) activates chaperone genes); Expression of SERP1 (RAMP4) (in XBP1(S) activates chaperone genes); Expression of EXTL2 (in XBP1(S) activates chaperone genes); Expression of SYVN1 (HRD1) (in XBP1(S) activates chaperone genes); Expression of PPP2R5B (in XBP1(S) activates chaperone genes); Expression of C19orf10 (in XBP1(S) activates chaperone genes)

Members (sub-pathways included) (50): ACADVL, ADD1, ARFGAP1, ATP6V0D1, CTDSP2, CUL7, CXXC1, DCTN1, DDX11, DNAJB11, DNAJB9, DNAJC3, EDEM1, ERN1, EXTL1, EXTL2, EXTL3, FKBP14, GFPT1, GOSR2, GSK3A, HDGF, HSPA5, HYOU1, KDELR3, KLHDC3, LMNA, MYDGF, PDIA5, PDIA6, PLA2G4B, PPP2R5B, PREB, SEC31A, SERP1, SHC1, SRPRA, SRPRB, SSR1, SULT1A3, SYVN1, TATDN2, TLN1, TPP1, TSPYL2, WFS1, WIPI1, XBP1, YIF1A, ZBTB17